Glycerophospholipid metabolism in Geobacillus kaustophilus (strain HTA426)

Class: Membrane lipid metabolism

Member: Glycerol-3-phosphate dehydrogenase [NAD(P)+], gene gpsA (GK2220), UniProt Q5KXT1, EC 1.1.1.94
  dihydroxyacetone phosphate + NADH + H(+) => sn-glycerol 3-phosphate + NAD(+) [RHEA:11092]
  dihydroxyacetone phosphate + NADPH + H(+) => sn-glycerol 3-phosphate + NADP(+) [RHEA:11096]
  Location: Cytoplasm
  Function: Catalyzes the reduction of the glycolytic intermediate dihydroxyacetone phosphate (DHAP) to sn-glycerol 3-phosphate (G3P), the key precursor for phospholipid synthesis.
  Evidence for the pathway: by sequence model
Member: Heptaprenylglyceryl phosphate synthase, gene pcrB (GK0274), UniProt Q5L3C1, EC 2.5.1.n9
  sn-glycerol 1-phosphate + all-trans-heptaprenyl diphosphate = 3-heptaprenyl-sn-glycero-1-phosphate + diphosphate [RHEA:33495] PMID:21761520, PMID:24684232
  Cofactors: Mg(2+)
  Evidence for the pathway: by sequence model
